Organisms with evidence: Homo sapiens, Arabidopsis thaliana
Source: MetaCyc
The source copy stores no step order; order and directions below are inferred from shared metabolites.

Steps:
1. androst-4-ene-3,17-dione + a reduced [NADPH-hemoprotein reductase] + oxygen => 19-hydroxyandrostenedione + an oxidized [NADPH-hemoprotein reductase] + H2O
   enzyme: androstenedione 19-hydroxylase [Homo sapiens], encoded by CYP19A1 (P11511); located in membrane
2. 19-hydroxyandrostenedione + a reduced [NADPH-hemoprotein reductase] + oxygen => 19-oxoandrostenedione + an oxidized [NADPH-hemoprotein reductase] + 2 H2O
   enzyme: 19-hydroxyandrostenedione 19-hydrogenase [Homo sapiens], encoded by CYP19A1 (P11511); located in membrane
3. 19-oxoandrostenedione + a reduced [NADPH-hemoprotein reductase] + oxygen => estrone + formate + an oxidized [NADPH-hemoprotein reductase] + H2O + H+
   enzyme: 19-oxoandrostenedione 2-βhydroxylase [Homo sapiens], encoded by CYP19A1 (P11511); located in membrane
4. estrone + NADPH + H+ <=> 17β-estradiol + NADP+ (EC 1.1.1.62)
   enzyme: estradiol-17β dehydrogenase / estrone reductase [Arabidopsis thaliana], encoded by HSD1 (At5g50600)
   enzyme: estradiol-17β:NAD(P)+ 17-oxidoreductase [Homo sapiens], encoded by HSD17B7 (UNQ2563/PRO6243); located in endoplasmic reticulum membrane

Genes (3): CYP19A1, HSD1, HSD17B7

Pathway name: estradiol biosynthesis I (via estrone)

Identifier: PWY66-380
Synonyms: estrogen biosynthesis I
Pathway class: Hormone, Neurotransmitter, and Signaling Molecule Biosynthesis
Part of: superpathway of steroid hormone biosynthesis
Expected taxonomic range: Vertebrata
